Anti-tumor effect of Beta-glucan from Lentinus edodes and the underlying mechanism
Anti-tumor effect of β-glucan from Lentinus edodes and the underlying mechanism. Hui Xu, et al. Sci Rep. 2016;6:28802. PMC4926123, Figure 7

LNT activated the immune system to promote tumor cell apoptosis through caspase 3-dependent signaling pathway, and inhibited tumor cell proliferation possibly through targeting p53 via enhancement of p21. In addition, LNT inhibited angiogenesis to suppress tumor growth.

Possible Homo sapiens genes, matched automatically to the figure's text: CASP9, STAT3, BAX, PARP1
